Pathway figure: An overview of cellular metabolic pathways in MM cells
Paper: Metabolic Reprogramming Induces Immune Cell Dysfunction in the Tumor Microenvironment of Multiple Myeloma. Shaojie Wu, et al. Front Oncol. 2020;10:591342. PMC7845572, F2
Automatic matches of the figure's words to Homo sapiens gene names (unchecked): PTEN, HK2, LDHA
Automatic matches of the figure's words to Mus musculus gene names (unchecked): Pten, Hk2, Myc, Mtor, Hif1a, Ldha

Caption: An overview of cellular metabolic pathways in MM cells. In MM cells, PI3K-AKT-mTOR pathway up-regulation, the high HIF-1 expression and the increased c-myc activity enhance glycolysis and glutaminolysis, which foster expression of key enzymes and transporters. At the same time, AMPK down-regulation, as well as P53 deficiency contribute to the metabolic reprogramming of MM cells in the glycolytic direction.
